Category: Nuclear speckles;Plasma membrane
Organism: Homo sapiens
Source: HPA subcellular, main location

Members (10):
CHRNA3, DRP2, GNAQ, IPCEF1, MAMDC2, MMTAG2, PACSIN2, SLC34A1, SLC4A2, TMEM252